Type: complex
Organism: Homo sapiens

Curated causal relations that act on it:
1. NEDD1 (Protein NEDD1) up-regulates the activity of [this complex] by binding.
  Evidence (PMID 19029337; Homo sapiens): It has been reported that NEDD1 directly interacts with and recruits the gamma-tubulin ring complex to centrosomes and to spindle MTs to promote MT nucleation and spindle assembly
2. TUBGCP2 (Gamma-tubulin complex component 2) is a component of [this complex].
  Evidence (PMID 31862189; in vitro): Here, we present a cryo-EM reconstruction of the native human gamma-TuRC at 3.8A resolution, revealing an asymmetric, cone-shaped structure. Pseudo-atomic models indicate that GCP4, GCP5, and GCP6 form distinct Y-shaped assemblies that structurally mimic GCP2/GCP3 subcomplexes distal to the gamma-TuRC "seam."
3. TUBGCP3 (Gamma-tubulin complex component 3) is a component of [this complex].
  Evidence (PMID 31862189; in vitro): Here, we present a cryo-EM reconstruction of the native human gamma-TuRC at 3.8A resolution, revealing an asymmetric, cone-shaped structure. Pseudo-atomic models indicate that GCP4, GCP5, and GCP6 form distinct Y-shaped assemblies that structurally mimic GCP2/GCP3 subcomplexes distal to the gamma-TuRC "seam."
4. TUBGCP4 (Gamma-tubulin complex component 4) is a component of [this complex].
  Evidence (PMID 31862189; in vitro): Here, we present a cryo-EM reconstruction of the native human gamma-TuRC at 3.8A resolution, revealing an asymmetric, cone-shaped structure. Pseudo-atomic models indicate that GCP4, GCP5, and GCP6 form distinct Y-shaped assemblies that structurally mimic GCP2/GCP3 subcomplexes distal to the gamma-TuRC "seam."
5. TUBGCP5 (Gamma-tubulin complex component 5) is a component of [this complex].
  Evidence (PMID 31862189; in vitro): Here, we present a cryo-EM reconstruction of the native human gamma-TuRC at 3.8A resolution, revealing an asymmetric, cone-shaped structure. Pseudo-atomic models indicate that GCP4, GCP5, and GCP6 form distinct Y-shaped assemblies that structurally mimic GCP2/GCP3 subcomplexes distal to the gamma-TuRC "seam."
6. TUBGCP6 (Gamma-tubulin complex component 6) is a component of [this complex].
  Evidence (PMID 31862189; in vitro): Here, we present a cryo-EM reconstruction of the native human gamma-TuRC at 3.8A resolution, revealing an asymmetric, cone-shaped structure. Pseudo-atomic models indicate that GCP4, GCP5, and GCP6 form distinct Y-shaped assemblies that structurally mimic GCP2/GCP3 subcomplexes distal to the gamma-TuRC "seam."

Regulated entity: g-TuRC complex
Identifier: SIGNOR-C282
Members: TUBGCP3, TUBGCP6, TUBGCP5, TUBGCP2, TUBGCP4